SMAD3-SMAD4-FOXO3-FOXG1 complex

Organism: Homo sapiens

Subunits:
Forkhead box protein G1 (FOXG1, UniProt P55316). Transcription repression factor which plays an important role in the establishment of the regional subdivision of the developing brain and in the development of the telencephalon.
Forkhead box protein O3 (FOXO3, UniProt O43524). Transcriptional activator which triggers apoptosis in the absence of survival factors, including neuronal cell death upon oxidative stress. Recognizes and binds to the DNA sequence 5'-[AG]TAAA[TC]A-3'. Participates in post-transcriptional regulation of MYC: following phosphorylation by MAPKAPK5, promotes induction of miR-34b and miR-34c expression, 2 post-transcriptional regulators of MYC that bind to the 3'UTR of MYC transcript and prevent its translation.
Mothers against decapentaplegic homolog 3 (SMAD3, UniProt P84022). Receptor-regulated SMAD (R-SMAD) that is an intracellular signal transducer and transcriptional modulator activated by TGF-beta (transforming growth factor) and activin type 1 receptor kinases. Binds the TRE element in the promoter region of many genes that are regulated by TGF-beta and, on formation of the SMAD3/SMAD4 complex, activates transcription. Also can form a SMAD3/SMAD4/JUN/FOS complex at the AP-1/SMAD site to regulate TGF-beta-mediated transcription. Has an inhibitory effect on wound healing probably by modulating both growth and migration of primary keratinocytes and by altering the TGF-mediated chemotaxis of monocytes. This effect on wound healing appears to be hormone-sensitive. Regulator of chondrogenesis and osteogenesis and inhibits early healing of bone fractures. Positively regulates PDPK1 kinase activity by stimulating its dissociation from the 14-3-3 protein YWHAQ which acts as a negative regulator.
Mothers against decapentaplegic homolog 4 (SMAD4, UniProt Q13485). In muscle physiology, plays a central role in the balance between atrophy and hypertrophy. When recruited by MSTN, promotes atrophy response via phosphorylated SMAD2/4. MSTN decrease causes SMAD4 release and subsequent recruitment by the BMP pathway to promote hypertrophy via phosphorylated SMAD1/5/8. Acts synergistically with SMAD1 and YY1 in bone morphogenetic protein (BMP)-mediated cardiac-specific gene expression. Binds to SMAD binding elements (SBEs) (5'-GTCT/AGAC-3') within BMP response element (BMPRE) of cardiac activating regions (By similarity). Common SMAD (co-SMAD) is the coactivator and mediator of signal transduction by TGF-beta (transforming growth factor). Component of the heterotrimeric SMAD2/SMAD3-SMAD4 complex that forms in the nucleus and is required for the TGF-mediated signaling. Promotes binding of the SMAD2/SMAD4/FAST-1 complex to DNA and provides an activation function required for SMAD1 or SMAD2 to stimulate transcription. Component of the multimeric SMAD3/SMAD4/JUN/FOS complex which forms at the AP1 promoter site; required for synergistic transcriptional activity in response to TGF-beta. May act as a tumor suppressor. Positively regulates PDPK1 kinase activity by stimulating its dissociation from the 14-3-3 protein YWHAQ which acts as a negative regulator.